The proposed pathways used by Vpr to promote neuronal degeneration
Deregulation of microRNAs by HIV-1 Vpr Protein Leads to the Development of Neurocognitive Disorders. Ruma Mukerjee, et al. J Biol Chem. 2011 Oct 7;286(40):34976-34985. PMC3186354, F7

Schematic representation of the proposed pathways used by Vpr to promote neuronal degeneration. Vpr could disturb calcium balance by affecting L- or P/Q-type calcium channels through a signaling pathway, yet to be identified that could lead to miRNAs deregulation and eventually neuronal dysfunction. Vpr can also be taken up by neurons and can affect miRNAs level directly which leads to neuronal dysfunction. Our results point to the ability to induce both pathways.

Possible Homo sapiens genes, matched automatically to the figure's text: CREB3L1, CREB3L4, ATF2, CREM, CREB5, CREB3L3, ATF1, CREB3, CREB1, CREB3L2
